three disacharide linked murein units (pentapeptide crosslinked tetrapeptide (A2pm->D-ala) tetrapeptide corsslinked tetrapeptide (A2pm->D-ala)) (middle of chain) (cpd15515) in ModelSEED biochemistry

formula C114H172N22O59, charge -6, mass 2792.0; SMILES CC(=O)NC1=COC(CO)C2OC3OC(CO)C(OC4OC(CO)C5OC6OC(CO)C(OC7OC(CO)C(OC8OC(CO)C(O)C(O)C8NC(C)=O)C(OC(C)C(=O)NC(C)C(=O)NC(CCC(=O)[O-])C(=O)NC(CCCC([NH3+])C(=O)[O-])C(=O)NC(C)C(=O)NC(C(=O)[O-])CCCC(NC(=O)C(CCC(=O)[O-])NC(=O)C(C)NC(=O)C(C)OC5C4NC(C)=O)C(=O)NC(C)C(=O)NC(C(=O)[O-])CCCC(C(=O)NC(C)C(=O)NC(C)C(=O)[O-])NC(=O)C(CCC(=O)[O-])NC(=O)C(C)NC(=O)C(C)OC12)C7NC(C)=O)C(O)C6NC(C)=O)C(O)C3NC(C)=O; InChIKey UVVIMBIDZMDRCG-UHFFFAOYSA-H

MetaCyc CPD0-2296; BiGG murein5px4px4p

Formed in:
- three linked disacharide pentapeptide murein units (uncrosslinked, middle of chain) <=> 2 D-Alanine + three disacharide linked murein units (pentapeptide crosslinked tetrapeptide (A2pm->D-ala) tetrapeptide corsslinked tetrapeptide (A2pm->D-ala)) (middle of chain) (rxn08889)
Consumed in:
- H2O + three disacharide linked murein units (pentapeptide crosslinked tetrapeptide (A2pm->D-ala) tetrapeptide corsslinked tetrapeptide (A2pm->D-ala)) (middle of chain) <=> D-Alanine + three disacharide linked murein units (tetrapeptide crosslinked tetrapeptide (A2pm->D-ala) & tetrapeptide corsslinked tetrapeptide (A2pm->D-ala)) (middle of chain) (rxn08891, EC 3.4.16.4)